Text mining of the figure suggests these Homo sapiens genes: IGF1R, EGFR, NRAS, PTEN, PI3, MTOR, CDK4

Caption: Resistance to BRAF inhibitors: intrinsic and extrinsic mechanisms.Notes: Multiple different mechanisms have been described in resistance to BRAF inhibitors. Resistance mechanisms are generally grouped as intrinsic to the MAPK pathway or extrinsic to the MAPK pathway. Each mechanism is listed in the fgure. Intrinsic pathway: (a) Extracellular growth factor receptor upregulation. Upregulation of several extracellular growth factor receptors including IGFR1, EGFR, and PDGFR have been described at the time of resistance to BRAF inhibition. (b) Mutation in NRAS. Activating NRAS mutations, which are present in 20% of cutaneous melanomas, have been described at the time of resistance to BRAF inhibitors. (c) BRAF amplification and splice variants. While additional mutations in BRAF have not been reported, amplification of BRAF as well as activating splice variants have been described in the setting of BRAF-inhibitor resistance. (d) Mutations in MEK (MEK1). Activation mutations in the downstream kinase, MEK1, have been described in the setting of resistance to a BRAF inhibitor. (e) CRAF-dependent activation. Eelevated CRAF levels can lead to a shift of tumor cells’ dependency from BRAF to CRAF. (f) Increased expression of COT. The increased expression of COT, a MAPK, leads to ERK activation through MEK independent of BRAF signaling, promoting BRAF-inhibitor resistance. (g) NF1 mutation. The loss of function of the tumor suppressor NF1, which inhibits RAS activity, has also been associated with resistance to BRAF and MEK inhibitors. Extrinsic Pathway: (h) PTEN loss. The loss of the tumor suppressor, PTEN, is associated with BRAF-inhibitor resistance, and patients with PTEN loss treated with a BRAF inhibitor had a decreased PFS as compared to patients without loss of PTEN. (i) HGF. Increased production of HGF by stromal cells has been observed in the setting of BRAF-inhibitor resistance. (j) Gain of function of PIK3CA. Gain-of-function PIK3CA mutations have been reported in resistance to BRAF inhibitors. (k) TORC1 expression. Higher pretreatment levels of TORC1, a downstream component of the AKT-PI3K pathway, are associated with resistance to BRAF inhibitors. (l) Cyclin D1 and CDK4. BRAF-mutant melanoma cell lines that overexpressed both cyclin D1 and CDK-4 exhibited primary resistance to BRAF inhibitors.Abbreviations: AKT-PI3K, phosphatidylinositol-4,5-bisphosphate 3-kinase; CDK4, cyclin-dependent kinase 4; COT, cancer Osaka thyroid; CRAF, cellular-rapidly accelerated fibrosarcoma; EGFR, epidermal growth factor receptor; ERK, extracellular signal regulated kinase; HGF, hepatocyte growth factor; IGF1R, insulin like growth factor 1 receptor; MAPK, mitogen-activated protein kinase; MEK, mitogen-activated and extracellular signal-regulated kinase kinase; mTOR, mammalian target of rapamycin; NF1, neurofibromin 1; PDGFR, platelet derived growth factor receptor; PFS, progression-free survival; PIK3CA, phosphatidylinositol-4,5-bisphosphate 3-kinase, catalytic subunit alpha; PTEN, phosphatase and tensin homolog; RAS, rat sarcoma virus homologue; TORC1, target of rapamycin complex 1.
Paper: Vemurafenib: an evidence-based review of its clinical utility in the treatment of metastatic melanoma. Abhisek Swaika, et al. Drug Des Devel Ther. 2014;8:775-787. PMC4064951, F2
Pathway figure: Resistance to BRAF inhibitors: intrinsic and extrinsic mechanisms.Notes: Multiple different mechanisms have been described in resistance to BRAF inhibitors
